Organism: Cryptococcus deneoformans (strain JEC21 / ATCC MYA-565) (Cryptococcus neoformans var. neoformans serotype D)

Member: NADH-cytochrome b5 reductase 1, gene CBR1 (CNM00240), UniProt P0CP14, EC 1.6.2.2
  2 Fe(III)-[cytochrome b5] + NADH = 2 Fe(II)-[cytochrome b5] + NAD(+) + H(+) [RHEA:46680]
  2 Fe(3+)-[Dph3] + NADH => 2 Fe(2+)-[Dph3] + NAD(+) + H(+) [RHEA:71231]
  Cofactors: FAD
  Location: Mitochondrion outer membrane; Single-pass membrane protein
  Evidence for the pathway: by similarity
Member: 2-(3-amino-3-carboxypropyl)histidine synthase subunit 1, gene DPH1 (CNA07400), UniProt P0CN18, EC 2.5.1.108
  L-histidyl-[translation elongation factor 2] + S-adenosyl-L-methionine = 2-[(3S)-amino-3-carboxypropyl]-L-histidyl-[translation elongation factor 2] + S-methyl-5'-thioadenosine + H(+) [RHEA:36783]
  Cofactors: [4Fe-4S] cluster
  Location: Cytoplasm
  Function: Catalyzes the first step of diphthamide biosynthesis, a post-translational modification of histidine which occurs in elongation factor 2. DPH1 and DPH2 transfer a 3-amino-3-carboxypropyl (ACP) group from S-adenosyl-L-methionine (SAM) to a histidine residue, the reaction is assisted by a reduction system comprising DPH3 and a NADH-dependent reductase, predominantly CBR1.
Member: 2-(3-amino-3-carboxypropyl)histidine synthase subunit 2, gene DPH2 (CNM02230), UniProt P0CN20
  Cofactors: [4Fe-4S] cluster
  Location: Cytoplasm
  Function: Required for the first step of diphthamide biosynthesis, a post-translational modification of histidine which occurs in elongation factor 2. DPH1 and DPH2 transfer a 3-amino-3-carboxypropyl (ACP) group from S-adenosyl-L-methionine (SAM) to a histidine residue, the reaction is assisted by a reduction system comprising DPH3 and a NADH-dependent reductase, predominantly CBR1 (By similarity). Facilitates the reduction of the catalytic iron-sulfur cluster found in the DPH1 subunit (By similarity).
  Evidence for the pathway: by similarity
Member: Diphthamide biosynthesis protein 3, gene DPH3 (CNA03820), UniProt P0CN22
  [3Fe-4S](1+)-[protein] + Fe(2+)-[Dph3] = [3Fe-4S](0)-[protein] + Fe(3+)-[Dph3] [RHEA:71235]
  2 [3Fe-4S](0)-[protein] + 2 Fe(2+)-[Dph3] + NADH = 2 [4Fe-4S](1+)-[protein] + 2 [Dph3] + NAD(+) + H(+) [RHEA:71239]
  Cofactors: Fe(2+)
  Location: Cytoplasm. Nucleus
  Evidence for the pathway: by similarity

Pathway: peptidyl-diphthamide biosynthesis (protein modification) in Cryptococcus deneoformans (strain JEC21 / ATCC MYA-565) (Cryptococcus neoformans var. neoformans serotype D).
